# LPAR
Type: protein family
Organism: Homo sapiens
Identifier: SIGNOR-PF2
Members: LPAR1, LPAR2, LPAR3

Targets:
- LPAR (protein family) up-regulates GNA12 by binding. PMID 15856019
- LPAR (protein family) up-regulates GNA13 by binding. PMID 15856019
- LPAR (protein family) up-regulates the activity of GNA14 by binding. PMID 31160049
- LPAR (protein family) up-regulates GNAI1 by binding. PMID 12393875
- LPAR (protein family) up-regulates the activity of GNAI3 by binding. PMID 31160049
- LPAR (protein family) up-regulates the activity of GNAO1 by binding. PMID 31160049
- LPAR (protein family) up-regulates GNAQ by binding. PMID 20331961
- LPAR (protein family) stabilizes PCBP2 by phosphorylation at Ser189. PMID 17475908